Complement - a key system for immune surveillance and homeostasis
Complement - a key system for immune surveillance and homeostasis. Daniel Ricklin, et al. Nat Immunol. ;11(9):785-797. PMC2924908, Figure 2

(a) An intricate network of soluble and cell-surface- bound proteins enables the recognition, tagging, and elimination of microbial intruders and foreign cells and stimulates downstream immune responses. In the classical pathway (CP), C1q recognizes pathogen- or damage-associated patterns (such as IgG, IgM, or CRP) on foreign or apoptotic cells, inducing the formation of the CP C3 convertase (C4b2b) via cleavage of C2 and C4 by C1s. Detection of carbohydrate patches by MBL or ficolins associated with MASP via the lectin pathway enables the formation of the same convertase, which subsequently activates the abundant plasma protein C3, generating its active fragments C3a and C3b. Covalent deposition of C3b on nearby surfaces (i.e. opsonization) leads to the binding of factor B and conversion into the alternative pathway (AP) C3 convertase (C3bBb), which cleaves more C3 into C3b and thereby amplifies the complement response. In addition, a low level of complement activation is maintained in solution (i.e., tick-over), and resulting C3b or C3 convertases can be recruited to foreign surfaces and stabilized by properdin (P). Increasing densities of C3b on the surface lead to a gradual substrate shift of the convertases from C3 to C5. Cleavage of C5 into C5a and C5b initiates the assembly of the lytic terminal complement complex (TCC) on susceptible cells. Opsonization by C1q, C3b, and its degradation products iC3b, C3c, and C3d induces phagocytosis via a panel of complement receptors. In addition, the anaphylatoxins C3a and C5a cause strong proinflammatory signaling via their respective GPCR. C5a also co-regulates immunoglobulin (Ig)-mediated phagocytosis of immune complexes (IC) by modulating the differential expression of activating (FcγRI/III) and deactivating (FcγRIIB) Fc-gamma receptors. On B cells, binding of C3dg to the CR2/CD19 co-receptor complex lowers the threshold of activation by several orders of magnitude and plays an important role in their maturation. Close crosstalk between Toll-like receptors (TLR), complement receptors, and regulators modulates IL-12 in antigen-presenting cells (APC) and thereby influences activation and differentiation of T cells. (b) On healthy human cells, any complement activation or amplification is immediately attenuated by a panel of surface-bound regulators that either accelerate decay of the convertases (CR1, DAF), act as a cofactor for the factor I-mediated degradation of C3b and C4b (CR1, MCP), or prevent the formation of the TCC (CD59). In addition, solution-based regulators such as C4BP, FH, or FHL-1 recognize self-surface pattern-like glycosaminoglycans and further impair activation. Finally, a diverse set of regulators enables control at the level of initiation (C1-INH, MAP-1, sMAP, CRIT, FHR-4), the C5 convertases (FHR-1, CRIg) or TCC (FHR-1, VTN, clusterin).

Possible Homo sapiens genes, matched automatically to the figure's text: CRP, GAN, APC, VTN
